Organism: Saccharomyces cerevisiae S288C
Source: YMDB

Reactions of these enzymes among the pathway's metabolites
1. 2-Ketobutyric acid + Hydrogen Ion + Pyruvic acid => Carbon dioxide + (S)-2-Aceto-2-hydroxybutanoic acid; enzyme: Pyruvate decarboxylase isozyme 3 (PDC6)
2. L-Threonine => hydron + water + (2Z)-2-aminobut-2-enoate; enzyme: Threo-3-hydroxyaspartate ammonia-lyase (SRY1)

Proteins
Pyruvate decarboxylase isozyme 3 (PDC6, YGR087C, P26263); Threo-3-hydroxyaspartate ammonia-lyase (SRY1, YKL218C, P36007); Putative 2-hydroxyacyl-CoA lyase (PXP1, YEL020C, P39994)

Metabolites
L-Isoleucine; (S)-2-Aceto-2-hydroxybutanoic acid; (R)-2,3-Dihydroxy-3-methylvalerate; 2-Ketobutyric acid; Oxoglutaric acid; (S)-3-methyl-2-oxovaleric acid; Pyruvic acid; L-Threonine; L-Glutamic acid; Ammonium; NADPH; NADP; hydron; water; Carbon dioxide; (2Z)-2-aminobut-2-enoate; 2-iminobutanoate; 2-Keto-3-methyl-valerate

Pathway: isoleucine biosynthesis (PW002476)